# AMPK signaling pathway
Organism: Homo sapiens
Source: CPAD, pathway category

Members (3):
- GSK3B, NDRG2, PARD3B